A KEGG ortholog group

## Pathways
Cytoskeleton in muscle cells (map04820)

## Diseases
Emery-Dreifuss muscular dystrophy (H00563)

## Functional classification
KEGG Orthology (KO) > Brite Hierarchies > Protein families: genetic information processing > Chromosome and associated proteins
Chromosome and associated proteins > Eukaryotic type > Centrosome formation proteins > LINC complex

Name of this ortholog: nesprin-2
KEGG ortholog K19346
Symbol: SYNE2

## Genes in model organisms
Homo sapiens (human): SYNE2
Mus musculus (house mouse): Syne2
Rattus norvegicus (rat): Syne2

## Cross-references
GO: 0051015

## References
Dawe HR et al. Nesprin-2 interacts with meckelin and mediates ciliogenesis via remodelling of the actin cytoskeleton. J Cell Sci 122:2716-26 (2009) doi:10.1242/jcs.043794
